# PIK3R1
Organism: Homo sapiens
Protein name: Phosphatidylinositol 3-kinase regulatory subunit alpha

Receptors in cell-cell communication lists:
- CBL (E3 ubiquitin-protein ligase CBL): listed by Cellinker (via LIANA)
- EPN1 (Epsin-1): listed by Cellinker (via LIANA)
- EPOR (Erythropoietin receptor): listed by Cellinker (via LIANA)
- ERBB2 (Receptor tyrosine-protein kinase erbB-2): listed by Cellinker (via LIANA)